Pathway figure: Proposed scenarios and consequences of local complement activation in lung transplantation
Paper: Emerging roles for complement in lung transplantation. Hrishikesh S. Kulkarni, et al. J Clin Invest. 2025 Oct 1;135(19). PMC12483610, F2
Possible Homo sapiens genes, matched automatically to the figure's text: PGD, CD55, CD46, CR2, CD59
Possible Mus musculus genes, matched automatically to the figure's text: Pgd, C3, Cd55, Cd46, Cr2, Il1

Caption: (A) Antibody-mediated rejection. Antibodies against HLA antigens and neoepitopes activate the classical complement pathway. Antibodies also activate immune cells, promoting cytotoxicity. Recent studies suggest that complement component deposition in the endothelium and signaling through the C3a and C5a receptors (especially C5aR1) can disrupt the integrity of the endothelial barrier and increase recruitment of immune cells. Additionally, signaling through noncomplement receptors can affect endothelial proliferation and thrombosis and promote resistance to complement-mediated damage. (B) Primary graft dysfunction. Local complement activation can damage the donor tissue, resulting in acute lung injury. Sources of complement proteins can include the tissue-resident cells, such as epithelial cells, fibroblasts, endothelial cells, and myeloid cells, but these proteins can also be sourced from the circulation in the setting of alveolar-capillary barrier disruption. (C) Chronic lung allograft dysfunction. Complement activation in donor lung contributes to persistent inflammation and immune dysregulation, culminating in CLAD. The effects of complement in CLAD can be attributed to the effects of activation fragments influencing B cells and/or ongoing inflammation resulting in the downregulation of regulatory proteins. For example, increased TGF-β in the lung downregulates CD46 and CD55 in the epithelium. CD59 can also be cleaved, in addition to being downregulated. MAC, membrane attack complex
